Reaction: 2-C-methyl-D-erythritol 2,4-cyclic diphosphate (MNXM1168) = (2E)-4-hydroxy-3-methylbut-2-enyl diphosphate (MNXM1370498) + H2O (WATER)
Not balanced or not checked.

The same reaction in each source database:
- ModelSEED: 2 H+ + 2-C-methyl-D-erythritol2-4-cyclodiphosphate = H2O + 1-Hydroxy-2-methyl-2-butenyl 4-diphosphate

Names: RXN-1521.c; 1-hydroxy-2-methyl-2-(e)-butenyl 4-diphosphate synthase; 2C-methyl-D-erythritol 2,4 cyclodiphosphate dehydratase; 2C-methyl-D-erythritol2-4cyclodiphosphatedehydratase

Source identifiers: ModelSEED rxn10092
MetaNetX MNXR195503
